Gut–muscle axis led to sarcopenia via regulating the processes of mitochondrial dysfunction and modulation of host gene expression
Exploring the Preventive Effect and Mechanism of Senile Sarcopenia Based on “Gut–Muscle Axis”. Xiaoshan Liao, et al. Front Bioeng Biotechnol. 2020;8:590869. PMC7674676, F3

The gut–muscle axis led to sarcopenia via regulating the processes of mitochondrial dysfunction and modulation of host gene expression. (A) AMP-activated protein kinase (AMPK) and carnitine palmitoyl transferase-1 (CPT-1) are increased. (B) Mitochondrial dysfunction. (C) Autophagy-lysosomal pathway related proteins reduced. (D) Cell signaling pathway regulation process.

Candidate Homo sapiens genes, from OCR of the figure and alias matching: PPARGC1A, ANGPTL4
